tRNA-guanine transglycosylase (EC 2.4.2.29): catalytic mechanism

A variety of modified bases are found in RNAs and around 1 % of the Escherichia coli genome codes for proteins involved in tRNA modification. The hypermodified base quenine, a 7-deazaguanine derivative, replaces guanine-34 at the wobble position of tRNAs specific for Asn, Asp, His and Tyr. In vitro and in vivo studies showed that quenine in tRNAs affects codon selection and prevents stop codon readthrough of tobacco mosaic virus RNA in a codon context-dependent manner. However, its general function remains not very well understood [PMID:8654383]. Quenine is synthesised de novo in prokaryotes, whereas it is a nutrient for eukaryotes. In prokaryotes, the quenine biosynthesis requires several steps, not all of them yet known [PMID:8654383]. The biosynthesis begins outside of the tRNA with the conversion of GTP to the quenine precursor 7-aminomethyl-7-deazaguanine (preQ1). tRNA-guanine transglycosylase (TGT) replaces the guanine-34 at the wobble position of the cognate tRNAs with preQ1. tRNA-preQ1 is modified further by the S-adenosylmethionine-requiring enzyme QueA and an unknown vitamin B12-dependent enzyme leading to quenine [PMID:8654383].
Reference protein: Queuine tRNA-ribosyltransferase, tgt (P28720) of Zymomonas mobilis subsp. mobilis (strain ATCC 31821 / ZM4 / CP4)
Reaction: queuine(1+) (CHEBI:77674) + guanosine 5'-monophosphate(1-) residue (CHEBI:74269) => guanine (CHEBI:16235) + queuosine 5'-phosphate zwitterion residue (CHEBI:82831)

Catalytic residues:
- Asp280 (Asp280 in PDB 1pud chain A, CATH 3.20.20.105): covalent catalysis
- Cys318 (Cys318 in PDB 1pud chain A, CATH 3.20.20.105): metal ligand
- Cys320 (Cys320 in PDB 1pud chain A, CATH 3.20.20.105): metal ligand
- Cys323 (Cys323 in PDB 1pud chain A, CATH 3.20.20.105): metal ligand
- His349 (His349 in PDB 1pud chain A, CATH 3.20.20.105): metal ligand
- Asp102 (Asp102 in PDB 1pud chain A, CATH 3.20.20.105): proton shuttle (general acid/base)

Mechanism proposal 1 (rating 3 of 3): The catalytic mechanism proposed on the basis of the crystal structure determination of TGT: (1) The carboxylate group of Asp 280 first attacks the wobble guanosine at the C1' atom, leading to guanine release and formation of a covalent bond between the aspartate side chain and the ribose in an alpha-configuration. (2) The second reaction catalysed by TGT is the substitution of the aspartate 280 by preQ1, leading to the formation of the final preQ1-modified tRNA. It has been proposed that deprotonation of preQ1 nitrogen N9 occurs before it attacks the C1' atom.
Step 1. 
References: Mutagenesis and Crystallographic Studies ofZymomonas mobilistRNA-Guanine Transglycosylase Reveal Aspartate 102 as the Active Site Nucleophile†,‡ (PMID:8961936); Crystal structure of tRNA-guanine transglycosylase: RNA modification by base exchange (PMID:8654383); Chemical trapping and crystal structure of a catalytic tRNA guanine transglycosylase covalent intermediate. (PMID:12949492); Mutagenesis and crystallographic studies ofZymomonas mobilistRNA-guanine transglycosylase to elucidate the role of serine 103 for enzymatic activity (PMID:10413112); Mechanism and substrate specificity of tRNA-guanine transglycosylases (TGTs): tRNA-modifying enzymes from the three different kingdoms of life share a common catalytic mechanism. (PMID:16206323); Flexible adaptations in the structure of the tRNA-modifying enzyme tRNA-guanine transglycosylase and their implications for substrate selectivity, reaction mechanism and structure-based drug design. (PMID:14523925); Investigation of specificity determinants in bacterial tRNA-guanine transglycosylase reveals queuine, the substrate of its eucaryotic counterpart, as inhibitor. (PMID:23704982); Replacement of water molecules in a phosphate binding site by furanoside-appended lin-benzoguanine ligands of tRNA-guanine transglycosylase (TGT). (PMID:25483606)
